Model-based and phylogenetically adjusted quantification of metabolic interaction between microbial species
Model-based and phylogenetically adjusted quantification of metabolic interaction between microbial species. Tony J. Lam, et al. PLoS Comput Biol. 2020 Oct;16(10):e1007951. PMC7657538, F5

(Left) Metabolic pathway of sialic acid metabolism present in the GENRE constructed from B. infantis MAG (GCF_000020425.1). (Right) Metabolic pathway of sialic acid metabolism present in the GENRE constructed from B. longum MAG (18391_1_6), missing metabolites and metabolic reactions from the GENRE model are grayed out with dotted lines.

Possible Homo sapiens genes, matched automatically to the figure's text: MAG, WDTC1, NAGA
